Reaction: H2O + Cefotetan <-> Substituted beta-amino acid (SABIO-RK)
MetaNetX Reaction: MNXR129417

Enterobacter cloacae: beta-lactamase (EC 3.5.2.6), nmcA (P52663). Source: A kinetic study of NMC-A beta-lactamase, an Ambler class A carbapenemase also hydrolyzing cephamycins (PMID 8807798).
  - Cefotetan + H2O => Substituted beta-amino acid; recombinant; pH 7, 37 °C; kcat 5.3 s^-1, kcat/Km(Cefotetan) 0.0722 M^-1 s^-1, Km(Cefotetan) 8e-05 M